GSTP1 (Homo sapiens): relations recorded in HumanCyc
The pairs below are inferred automatically from reactions and complexes. Any citations are for those, not for the pair itself.

GSTP1 catalyses a step that follows the step catalysed by ESD [PMID 4436331]; ETHE1 [PMID 19136963, 23144459]; GSR [PMID 807573, 923580, 947404, 1569062, 3395122, 3457020 and 28 more]; GSS [PMID 807573, 3395122, 3457020, 7646467, 8182750, 8203914 and 25 more]; HAGH; N6AMT1 [PMID 21193388]; TRMT112 [PMID 21193388]; TST [PMID 25225291].
GSTP1 catalyses a step that precedes the step catalysed by CLCN6; SLC4A10; SLC4A8 [PMID 11133997].
GSTP1 controls consumption of 1-chloro-2,4-dinitrobenzene [PMID 2619714, 3592675, 8182750, 8203914, 8331657, 8431482 and 21 more].
GSTP1 controls production of S-(2,4-dinitrophenyl)glutathione(1-) [PMID 8182750, 8203914, 8331657, 8431482, 9551553, 9839448 and 15 more]; chloride.